Pathway: tetrahydrofolate interconversion
Organism: Shewanella sp. (strain ANA-3)

Class: One-carbon metabolism

Member: Formate--tetrahydrofolate ligase, gene fhs (Shewana3_0560), UniProt A0KSN0, EC 6.3.4.3
  (6S)-5,6,7,8-tetrahydrofolate + formate + ATP = (6R)-10-formyltetrahydrofolate + ADP + phosphate [RHEA:20221]
  Evidence for the pathway: by sequence model
Member: Bifunctional protein FolD, gene folD (Shewana3_2663), UniProt A0KYM1, EC 1.5.1.5, 3.5.4.9
  (6R)-5,10-methylene-5,6,7,8-tetrahydrofolate + NADP(+) = (6R)-5,10-methenyltetrahydrofolate + NADPH [RHEA:22812]
  (6R)-5,10-methenyltetrahydrofolate + H2O = (6R)-10-formyltetrahydrofolate + H(+) [RHEA:23700]
  Evidence for the pathway: by sequence model
Member: Serine hydroxymethyltransferase, gene glyA (Shewana3_1094), UniProt A0KU60, EC 2.1.2.1
  (6R)-5,10-methylene-5,6,7,8-tetrahydrofolate + glycine + H2O = (6S)-5,6,7,8-tetrahydrofolate + L-serine [RHEA:15481]
  Cofactors: pyridoxal 5'-phosphate
  Location: Cytoplasm
  Evidence for the pathway: by sequence model
